Reaction: ATP + Glutamate + Indolebutyric acid <-> Diphosphate + AMP + (Indol-3-yl)butanoyl-glutamate (SABIO-RK)

Arabidopsis thaliana: Acid--amino-acid ligases (peptide synthases) (EC 6.3.2), GH3.17 (Q9FZ87). Source: Arabidopsis thaliana GH3.15 acyl acid amido synthetase has a highly specific substrate preference for the auxin precursor indole-3-butyric acid (PMID 29462792).
  ATP + Glutamate + Indolebutyric acid => (Indol-3-yl)butanoyl-glutamate + Diphosphate + AMP; cofactor Mg2+; rate law Michaelis-Menten; recombinant; concentration(Indolebutyric acid) 0 to 0.01 M, concentration(Mg2+) 0.003 M, kcat 0.02 ± 0.001667 s^-1, Km(Indolebutyric acid) 0.0016 ± 0.00016 M, concentration(Glutamate) 0.01 M, kcat/Km(Indolebutyric acid) 13 M^-1 s^-1, concentration(ATP) 0.001 M